Pathway figure: Reactive Oxygen Species in Inflammation and Tissue Injury
Paper: Reactive Oxygen Species in Inflammation and Tissue Injury. Manish Mittal, et al. Antioxid Redox Signal. 2014 Mar 1;20(7):1126-1167. PMC3929010, FIG. 12.
Automatic matches of the figure's words to Homo sapiens gene names (unchecked): FAS, TRADD, TRAF2, FADD, BAX, JUND, JUN, CASP9, CASP3

Caption: Schematic representation of ROS-mediated cell death and cell survival signaling pathways. The intricate balance between cell death and cell survival is largely modulated by intracellular ROS generation. In general, high intracellular ROS generation causes cell death by activation of cell death pathways (mitochondrial dependent and independent), whereas low levels of ROS acts as a signaling molecules that help in cell survival. The major cell death receptors such as TNF receptor–1 (TNFR1) and FasR cause cell death by enhancing high intracellular ROS production. The binding of TNF alpha to TNFR1 recruits proteins such as TNFR1-associated death domain (TRADD) and TNFα-receptor-associated factor 2 (TRAF2) to activate the TNFR1 signaling. The associated TRADD further recruits Fas-associated death domain (FADD) and pro-caspase-8, and this whole signaling complex known as death-inducing signaling complex (DISC) is endocytosed, resulting in caspase-8 activation. Similar to TNFR1, FasR recruits FADD and activates caspase-8. The extent of caspase-8 activation determines whether a cell will follow a mitochondrial-dependent pathway or an independent pathway. Low caspase-8 activation follows a mitochondrial-dependent amplification loop that is accompanied by caspase-8-mediated cleavage of pro-apoptotic bid (truncated bid [t-bid]), which causes Cyt-c release via oligomerization of Bax/Bak proteins in mitochondria. The released cytochrome c then subsequently binds apoptosis activation factor-1 (Apaf-1) and caspase-9 and activates effector caspases such as caspase-3, which causes cell death. In the event of significant caspase-8 activation, it directly activates casapse-3 independent of mitochondria. High intracellular ROS induces sustained JNK activation and causes mitochondrial cytochrome c release-dependent cell death. High intracellular ROS also causes cardiolipin (CL) oxidation, which is translocated to the outer membrane and provides the docking site for t-bid, facilitating the cytochrome c-release. In contrast, low levels of intracellular ROS mediate a transient JNK activation that helps in cell survival by activating AP-1 transcription factor and anti-apoptotic genes. TNFR1 signaling also activates NF-κB transcription factor by recruiting TRAF-2 and receptor-interacting kinase 1 (RIP1) proteins. NF-κB activation is involved in the transcription of manganese SOD (MnSOD) and anti-apoptotic signaling proteins such as cIAP-2 and Bcl-xL. MnSOD puts a negative feedback loop on enhanced ROS generation and switches off the apoptotic pathway. To see this illustration in color, the reader is referred to the web version of this article at www.liebertpub.com/ars
